L-asparagine biosynthesis in Parabacteroides distasonis (strain ATCC 8503 / DSM 20701 / CIP 104284 / JCM 5825 / NCTC 11152)

Class: Amino-acid biosynthesis

Sub-pathway: L-asparagine from L-aspartate (ammonia route)
Step 1 of 1: Aspartate--ammonia ligase, gene asnA (BDI_3717), UniProt A6LI95, EC 6.3.1.1
  L-aspartate + NH4(+) + ATP = L-asparagine + AMP + diphosphate + H(+) [RHEA:11372]
  Location: Cytoplasm
  Evidence for the pathway: by sequence model
